Selenocysteinyl-tRNA(Sec) biosynthesis in Tropheryma whipplei (strain TW08/27) (Whipple's bacillus)

Class: Aminoacyl-tRNA biosynthesis

Sub-pathway: L-seryl-tRNA(Sec) from L-serine and tRNA(Sec)
Step 1 of 1: Serine--tRNA ligase, gene serS (TW740), UniProt Q83HA1, EC 6.1.1.11
  tRNA(Ser) + L-serine + ATP = L-seryl-tRNA(Ser) + AMP + diphosphate + H(+) [RHEA:12292]
  tRNA(Sec) + L-serine + ATP = L-seryl-tRNA(Sec) + AMP + diphosphate + H(+) [RHEA:42580]
  Location: Cytoplasm
  Function: Catalyzes the attachment of serine to tRNA(Ser). Is also able to aminoacylate tRNA(Sec) with serine, to form the misacylated tRNA L-seryl-tRNA(Sec), which will be further converted into selenocysteinyl-tRNA(Sec).
  Evidence for the pathway: by sequence model
